D-Histidine (cpd03842) in ModelSEED biochemistry

formula C6H9N3O2, charge 0, mass 155.0; SMILES [NH3+][C@H](Cc1c[nH]cn1)C(=O)[O-]; InChIKey HNDVDQJCIGZPNO-RXMQYKEDSA-N

Synonyms: (2R)-2-ammonio-3-(1H-imidazol-4-yl)propanoate; (2R)-2-azaniumyl-3-(1H-imidazol-4-yl)propanoate; (R)-alpha-Amino-1H-imidazole-4-propionic acid

KEGG C06419; MetaCyc CPD-12151; ChEBI 142967

Formed in:
- L-Histidine <=> D-Histidine (rxn44730, EC 5.1.1.f)
Consumed in:
- S-Adenosyl-L-methionine + D-Histidine <=> H+ + 5-Methylthioadenosine + (2S)-2-amino-4-{[(1R)-1-carboxy-2-(1H-imidazol-4-yl)ethyl]amino}butanoate (rxn44821, EC 2.5.1.cg)